Curated chemical-gene interactions, Comparative Toxicogenomics Database
Organism: Homo sapiens

The compound results in decreased activity of protein:
- CYP1B1 (PMID 33814510)

Effects on cell and tissue processes:
- the compound promotes the reaction [Gemcitabine results in decreased cellular metabolic process], in Hep G2 Cells (PMID 38798245)
- [the compound results in increased susceptibility to Gemcitabine] promotes the reaction [Gemcitabine results in decreased cellular metabolic process], in Hep G2 Cells (PMID 38798245)

Compound: olsalazine (MeSH C032587)
